EC 2.7.4.9: dTMP kinase (part 1 of 2)

Other names: thymidylate kinase; thymidylic acid kinase; TMPK
Class: Transferases (EC 2.-.-.-) > Transferring phosphorus-containing groups (EC 2.7.-.-) > Phosphotransferases with a phosphate group as acceptor (EC 2.7.4.-)
Reaction catalysed:
- dTMP + ATP = dTDP + ADP
Rhea reactions: dTMP + ATP = dTDP + ADP (RHEA:13517)
Cofactors recorded on its proteins: Mg(2+) (7)
Pathways recorded on its proteins:
- Pyrimidine metabolism; dTTP biosynthesis (33)

Swiss-Prot proteins (617 in 615 organisms):
- Acaryochloris marina (strain MBIC 11017): tmk (B0C3N6)
- Acholeplasma laidlawii (strain PG-8A): tmk (A9NEH3)
- Acidianus bottle-shaped virus (isolate Italy/Pozzuoli) (ABV): ORF156 (A4ZU96)
- Acidovorax sp. (strain JS42): tmk (A1W6N2)
- Acinetobacter baumannii (strain AB0057): tmk (B7I585)
- Acinetobacter baumannii (strain AB307-0294): tmk (B7GYE0)
- Acinetobacter baumannii (strain ACICU): tmk (B2HWQ7)
- Acinetobacter baumannii (strain ATCC 17978 / DSM 105126 / CIP 53.77 / LMG 1025 / NCDC KC755 / 5377): tmk (A3M7Q1)
- Acinetobacter baumannii (strain AYE): tmk (B0VCV4)
- Acinetobacter baumannii (strain SDF): tmk (B0VTL6)
- Acinetobacter baylyi (strain ATCC 33305 / BD413 / ADP1): tmk (Q6F9B5)
- Actinobacillus pleuropneumoniae serotype 3 (strain JL03): tmk (B0BSY9)
- Actinobacillus pleuropneumoniae serotype 5b (strain L20): tmk (A3N3B3)
- Actinobacillus pleuropneumoniae serotype 7 (strain AP76): tmk (B3GZ69)
- Actinobacillus succinogenes (strain ATCC 55618 / DSM 22257 / CCUG 43843 / 130Z): tmk (A6VQH1)
- Aeromonas hydrophila subsp. hydrophila (strain ATCC 7966 / DSM 30187 / BCRC 13018 / CCUG 14551 / JCM 1027 / KCTC 2358 / NCIMB 9240 / NCTC 8049): tmk (A0KKH9)
- Aeropyrum pernix (strain ATCC 700893 / DSM 11879 / JCM 9820 / NBRC 100138 / K1): tmk (Q9YA48)
- Afipia carboxidovorans (strain ATCC 49405 / DSM 1227 / KCTC 32145 / OM5) (Oligotropha carboxidovorans): tmk (B6JEC6)
- African swine fever virus (isolate Pig/Kenya/KEN-50/1950) (ASFV): TMK (P0C8F9)
- African swine fever virus (isolate Tick/South Africa/Pretoriuskop Pr4/1996) (ASFV): TMK (P0C8G1)
- African swine fever virus (isolate Warthog/Namibia/Wart80/1980) (ASFV): TMK (P0C8G2)
- African swine fever virus (strain Badajoz 1971 Vero-adapted) (Ba71V) (ASFV): TMK (P42490)
- Agrobacterium fabrum (strain C58 / ATCC 33970) (Agrobacterium tumefaciens (strain C58)): tmk (Q8UFA0)
- Akkermansia muciniphila (strain ATCC BAA-835 / DSM 22959 / JCM 33894 / BCRC 81048 / CCUG 64013 / CIP 107961 / Muc): tmk (B2UN87)
- Albidiferax ferrireducens (strain ATCC BAA-621 / DSM 15236 / T118) (Rhodoferax ferrireducens): tmk (Q21W76)
- Alcanivorax borkumensis (strain ATCC 700651 / DSM 11573 / NCIMB 13689 / SK2): tmk (Q0VQM6)
- Aliarcobacter butzleri (strain RM4018) (Arcobacter butzleri): tmk (A8ETF2)
- Aliivibrio fischeri (strain ATCC 700601 / ES114) (Vibrio fischeri): tmk (Q5E416)
- Aliivibrio fischeri (strain MJ11) (Vibrio fischeri): tmk (B5FG34)
- Aliivibrio salmonicida (strain LFI1238) (Vibrio salmonicida (strain LFI1238)): tmk (B6EJ04)
- Alkalilimnicola ehrlichii (strain ATCC BAA-1101 / DSM 17681 / MLHE-1): tmk (Q0A8S2)
- Alteromonas mediterranea (strain DSM 17117 / CIP 110805 / LMG 28347 / Deep ecotype): tmk (B4S1N2)
- Anaplasma marginale (strain Florida): tmk (B9KHK6)
- Anaplasma marginale (strain St. Maries): tmk (Q5PBS1)
- Anaplasma phagocytophilum (strain HZ): tmk (Q2GLN0)
- Anoxybacillus flavithermus (strain DSM 21510 / WK1): tmk (B7GFF9)
- Aquifex aeolicus (strain VF5): tmk (O67099)
- Arabidopsis thaliana (Mouse-ear cress): ZEU1 (Q0WW55)
- Archaeoglobus fulgidus (strain ATCC 49558 / DSM 4304 / JCM 9628 / NBRC 100126 / VC-16): tmk (O30175)
- Aster yellows witches'-broom phytoplasma (strain AYWB): tmk (Q2NIY4)
- Bacillus anthracis: tmk (Q81W11)
- Bacillus anthracis (strain A0248): tmk (C3P9H5)
- Bacillus anthracis (strain CDC 684 / NRRL 3495): tmk (C3LJ02)
- Bacillus cereus (strain 03BB102): tmk (C1ES32)
- Bacillus cereus (strain AH187): tmk (B7HPU1)
- Bacillus cereus (strain ATCC 10987 / NRS 248): tmk (Q73FH8)
- Bacillus cereus (strain ATCC 14579 / DSM 31 / CCUG 7414 / JCM 2152 / NBRC 15305 / NCIMB 9373 / NCTC 2599 / NRRL B-3711): tmk (Q81JB5)
- Bacillus cereus (strain B4264): tmk (B7HIJ8)
- Bacillus cereus (strain G9842): tmk (B7ISU0)
- Bacillus cereus (strain Q1): tmk (B9IZB3)
- Bacillus cereus (strain ZK / E33L): tmk (Q63HH8)
- Bacillus cytotoxicus (strain DSM 22905 / CIP 110041 / 391-98 / NVH 391-98): tmk (A7GJU2)
- Bacillus licheniformis (strain ATCC 14580 / DSM 13 / JCM 2505 / CCUG 7422 / NBRC 12200 / NCIMB 9375 / NCTC 10341 / NRRL NRS-1264 / Gibson 46): tmk (Q65PJ3)
- Bacillus mycoides (strain KBAB4) (Bacillus weihenstephanensis): tmk (A9VN43)
- Bacillus pumilus (strain SAFR-032): tmk (A8F8Z5)
- Bacillus subtilis (strain 168): tmk (P37537)
- Bacillus thuringiensis (strain Al Hakam): tmk (A0R8A3)
- Bacillus thuringiensis subsp. konkukian (strain 97-27): tmk (Q6HPY6)
- Bacillus velezensis (strain DSM 23117 / BGSC 10A6 / LMG 26770 / FZB42) (Bacillus amyloliquefaciens subsp. plantarum): tmk (A7Z0F1)
- Bartonella henselae (strain ATCC 49882 / DSM 28221 / CCUG 30454 / Houston 1) (Rochalimaea henselae): tmk (Q6G5D6)
- Bartonella quintana (strain Toulouse) (Rochalimaea quintana): tmk (Q6FZU8)
- Baumannia cicadellinicola subsp. Homalodisca coagulata: tmk (Q1LT42)
- Bdellovibrio bacteriovorus (strain ATCC 15356 / DSM 50701 / NCIMB 9529 / HD100): tmk (Q6MP28)
- Bifidobacterium adolescentis (strain ATCC 15703 / DSM 20083 / NCTC 11814 / E194a): tmk (A0ZZR0)
- Bifidobacterium longum (strain DJO10A): tmk (B3DUA1)
- Bifidobacterium longum (strain NCC 2705): tmk (Q8G6Z6)
- Bifidobacterium longum subsp. infantis (strain ATCC 15697 / DSM 20088 / JCM 1222 / NCTC 11817 / S12): tmk (B7GT80)
- Blochmanniella floridana: tmk (Q7VR23)
- Blochmanniella pennsylvanica (strain BPEN): tmk (Q492Q6)
- Bordetella bronchiseptica (strain ATCC BAA-588 / NCTC 13252 / RB50) (Alcaligenes bronchisepticus): tmk (Q7WJ63)
- Bordetella parapertussis (strain 12822 / ATCC BAA-587 / NCTC 13253): tmk (Q7WA31)
- Bordetella pertussis (strain Tohama I / ATCC BAA-589 / NCTC 13251): tmk (Q7VXD2)
- Bordetella petrii (strain ATCC BAA-461 / DSM 12804 / CCUG 43448 / CIP 107267 / Se-1111R): tmk (A9INL0)
- Brachyspira hyodysenteriae (strain ATCC 49526 / WA1): tmk (C0R1X1)
- Bradyrhizobium diazoefficiens (strain JCM 10833 / BCRC 13528 / IAM 13628 / NBRC 14792 / USDA 110): tmk (Q89LM5)
- Bradyrhizobium sp. (strain BTAi1 / ATCC BAA-1182): tmk (A5EJ24)
- Bradyrhizobium sp. (strain ORS 278): tmk (A4YUL6)
- Brucella abortus (strain S19): tmk (B2S5K6)
- Brucella canis (strain ATCC 23365 / NCTC 10854 / RM-666): tmk (A9MB09)
- Brucella melitensis biotype 1 (strain ATCC 23456 / CCUG 17765 / NCTC 10094 / 16M): tmk (Q8YH15)
- Brucella melitensis biotype 2 (strain ATCC 23457): tmk (C0RIW8)
- Brucella ovis (strain ATCC 25840 / 63/290 / NCTC 10512): tmk (A5VQD7)
- Brucella suis (strain ATCC 23445 / NCTC 10510): tmk (B0CGE4)
- Brucella suis biovar 1 (strain 1330): tmk (Q8G0U3)
- Buchnera aphidicola subsp. Acyrthosiphon pisum (strain APS) (Acyrthosiphon pisum symbiotic bacterium): tmk (P57434)
- Buchnera aphidicola subsp. Baizongia pistaciae (strain Bp): tmk (P59500)
- Buchnera aphidicola subsp. Schizaphis graminum (strain Sg): tmk (Q8K9J3)
- Burkholderia ambifaria (strain ATCC BAA-244 / DSM 16087 / CCUG 44356 / LMG 19182 / AMMD) (Burkholderia cepacia (strain AMMD)): tmk (Q0BEN7)
- Burkholderia ambifaria (strain MC40-6): tmk (B1YRL3)
- Burkholderia cenocepacia (strain ATCC BAA-245 / DSM 16553 / LMG 16656 / NCTC 13227 / J2315 / CF5610) (Burkholderia cepacia (strain J2315)): tmk (B4EBJ2)
- Burkholderia cenocepacia (strain HI2424): tmk (A0K817)
- Burkholderia lata (strain ATCC 17760 / DSM 23089 / LMG 22485 / NCIMB 9086 / R18194 / 383): tmk (Q39FH9)
- Burkholderia mallei (strain ATCC 23344): tmk (Q62JN9)
- Burkholderia mallei (strain NCTC 10229): tmk (A2SBK1)
- Burkholderia mallei (strain NCTC 10247): tmk (A3MKF7)
- Burkholderia mallei (strain SAVP1): tmk (A1V4T2)
- Burkholderia orbicola (strain AU 1054): tmk (Q1BH55)
- Burkholderia orbicola (strain MC0-3): tmk (B1JTS0)
- Burkholderia pseudomallei (strain 1106a): tmk (A3NW63)
- Burkholderia pseudomallei (strain 1710b): tmk (Q3JRG5)
- Burkholderia pseudomallei (strain 668): tmk (A3NAE5)
- Burkholderia pseudomallei (strain K96243): tmk (Q63V08)
- Burkholderia thailandensis (strain ATCC 700388 / DSM 13276 / CCUG 48851 / CIP 106301 / E264): tmk (Q2SWM4)
- Burkholderia vietnamiensis (strain G4 / LMG 22486) (Burkholderia cepacia (strain R1808)): tmk (A4JEW8)
- Caenorhabditis elegans: dtmk-1 (Q22018)
- Caldanaerobacter subterraneus subsp. tengcongensis (strain DSM 15242 / JCM 11007 / NBRC 100824 / MB4) (Thermoanaerobacter tengcongensis): tmk (Q8RDE6)
- Caldicellulosiruptor saccharolyticus (strain ATCC 43494 / DSM 8903 / Tp8T 6331): tmk (A4XHH4)
- Caldivirga maquilingensis (strain ATCC 700844 / DSM 13496 / JCM 10307 / IC-167): tmk (A8MB58)
- Camelpox virus (strain CMS): TMK (Q8QQ21)
- Camelpox virus (strain M-96): TMK (Q8V2K9)
- Campylobacter concisus (strain 13826): tmk (A7ZDK0)
- Campylobacter curvus (strain 525.92): tmk (A7GYH0)
- Campylobacter fetus subsp. fetus (strain 82-40): tmk (A0RPD2)
- Campylobacter hominis (strain ATCC BAA-381 / DSM 21671 / CCUG 45161 / LMG 19568 / NCTC 13146 / CH001A): tmk (A7I1U4)
- Campylobacter jejuni (strain RM1221): tmk (Q5HV26)
- Campylobacter jejuni subsp. doylei (strain ATCC BAA-1458 / RM4099 / 269.97): tmk (A7H476)
- Campylobacter jejuni subsp. jejuni serotype O:2 (strain ATCC 700819 / NCTC 11168): tmk (Q9PPF3)
- Campylobacter jejuni subsp. jejuni serotype O:23/36 (strain 81-176): tmk (A1VZB4)
- Campylobacter jejuni subsp. jejuni serotype O:6 (strain 81116 / NCTC 11828): tmk (A8FLH9)
- Campylobacter lari (strain RM2100 / D67 / ATCC BAA-1060): tmk (B9KG87)
- Carboxydothermus hydrogenoformans (strain ATCC BAA-161 / DSM 6008 / Z-2901): tmk (Q3AG12)
- Caulobacter vibrioides (strain ATCC 19089 / CIP 103742 / CB 15) (Caulobacter crescentus): tmk (Q9RQJ9)
- Cereibacter sphaeroides (strain ATCC 17023 / DSM 158 / JCM 6121 / CCUG 31486 / LMG 2827 / NBRC 12203 / NCIMB 8253 / ATH 2.4.1.) (Rhodobacter sphaeroides): tmk (Q3J0G1)
- Cereibacter sphaeroides (strain ATCC 17029 / ATH 2.4.9) (Rhodobacter sphaeroides): tmk (A3PLT9)
- Cereibacter sphaeroides (strain KD131 / KCTC 12085) (Rhodobacter sphaeroides): tmk (B9KKV1)
- Chelativorans sp. (strain BNC1): tmk (Q11HZ9)
- Chlamydia abortus (strain DSM 27085 / S26/3) (Chlamydophila abortus): tmk (Q5L5Y4)
- Chlamydia caviae (strain ATCC VR-813 / DSM 19441 / 03DC25 / GPIC) (Chlamydophila caviae): tmk (Q823B7)
- Chlamydia felis (strain Fe/C-56) (Chlamydophila felis): tmk (Q254L6)
- Chlamydia muridarum (strain MoPn / Nigg): tmk (Q9PKK5)
- Chlamydia pneumoniae (Chlamydophila pneumoniae): tmk (Q9Z8R5)
- Chlamydia trachomatis serovar A (strain ATCC VR-571B / DSM 19440 / HAR-13): tmk (Q3KMH4)
- Chlamydia trachomatis serovar D (strain ATCC VR-885 / DSM 19411 / UW-3/Cx): tmk (O84191)
- Chlamydia trachomatis serovar L2 (strain ATCC VR-902B / DSM 19102 / 434/Bu): tmk (B0B9T8)
- Chlamydia trachomatis serovar L2b (strain UCH-1/proctitis): tmk (B0BBG8)
- Chlorobaculum parvum (strain DSM 263 / NCIMB 8327) (Chlorobium vibrioforme subsp. thiosulfatophilum): tmk (B3QP81)
- Chlorobaculum tepidum (strain ATCC 49652 / DSM 12025 / NBRC 103806 / TLS) (Chlorobium tepidum): tmk (Q8KCU7)
- Chlorobium chlorochromatii (strain CaD3): tmk (Q3AS37)
- Chlorobium limicola (strain DSM 245 / NBRC 103803 / 6330): tmk (B3EDD6)
- Chlorobium luteolum (strain DSM 273 / BCRC 81028 / 2530) (Pelodictyon luteolum): tmk (Q3B3B1)
- Chlorobium phaeobacteroides (strain DSM 266 / SMG 266 / 2430): tmk (A1BGY2)
- Chlorobium phaeovibrioides (strain DSM 265 / 1930) (Prosthecochloris vibrioformis (strain DSM 265)): tmk (A4SF00)
- Chromobacterium violaceum (strain ATCC 12472 / DSM 30191 / JCM 1249 / CCUG 213 / NBRC 12614 / NCIMB 9131 / NCTC 9757 / MK): tmk (Q7NRQ7)
- Chromohalobacter israelensis (strain ATCC BAA-138 / DSM 3043 / CIP 106854 / NCIMB 13768 / 1H11) (Chromohalobacter salexigens): tmk (Q1QX49)
- Citrifermentans bemidjiense (strain ATCC BAA-1014 / DSM 16622 / JCM 12645 / Bem) (Geobacter bemidjiensis): tmk (B5E9M9)
- Citrobacter koseri (strain ATCC BAA-895 / CDC 4225-83 / SGSC4696): tmk (A8AHX4)
- Clavibacter michiganensis subsp. michiganensis (strain NCPPB 382): tmk (A5CPG8)
- Clavibacter sepedonicus (Clavibacter michiganensis subsp. sepedonicus): tmk (B0RAE3)
- Clostridium beijerinckii (strain ATCC 51743 / NCIMB 8052) (Clostridium acetobutylicum): tmk (A6LPM3)
- Clostridium novyi (strain NT): tmk (A0Q3M5)
- Colwellia psychrerythraea (strain 34H / ATCC BAA-681) (Vibrio psychroerythus): tmk (Q482J5)
- Coprothermobacter proteolyticus (strain ATCC 35245 / DSM 5265 / OCM 4 / BT): tmk (B5Y7S6)
- Cowpox virus (strain Brighton Red) (CPV): TMK (Q8QMQ7)
- Cowpox virus (strain GRI-90 / Grishak) (CPV): TMK (Q80DS7)
- Coxiella burnetii (strain RSA 493 / Nine Mile phase I): tmk (Q83E35)
- Cronobacter sakazakii (strain ATCC BAA-894) (Enterobacter sakazakii): tmk (A7MFR1)
- Cupriavidus metallidurans (strain ATCC 43123 / DSM 2839 / NBRC 102507 / CH34) (Ralstonia metallidurans): tmk (Q1LMB9)
- Cupriavidus necator (strain ATCC 17699 / DSM 428 / KCTC 22496 / NCIMB 10442 / H16 / Stanier 337) (Ralstonia eutropha): tmk (Q0KBC0)
- Cupriavidus pinatubonensis (strain JMP 134 / LMG 1197) (Cupriavidus necator (strain JMP 134)): tmk (Q471X9)
- Cupriavidus taiwanensis (strain DSM 17343 / BCRC 17206 / CCUG 44338 / CIP 107171 / LMG 19424 / R1) (Ralstonia taiwanensis (strain LMG 19424)): tmk (B3R181)
- Cutibacterium acnes (strain DSM 16379 / KPA171202) (Propionibacterium acnes): tmk (Q6AB62)
- Cyanothece sp. (strain PCC 7425 / ATCC 29141): tmk (B8HXT9)
- Danio rerio (Zebrafish) (Brachydanio rerio): dtymk (Q3B752)
- Dechloromonas aromatica (strain RCB): tmk (Q47DZ5)
- Dehalococcoides mccartyi (strain ATCC BAA-2100 / JCM 16839 / KCTC 5957 / BAV1): tmk (A5FR84)
- Dehalococcoides mccartyi (strain ATCC BAA-2266 / KCTC 15142 / 195) (Dehalococcoides ethenogenes (strain 195)): tmk (Q3Z8D9)
- Dehalococcoides mccartyi (strain CBDB1): tmk (Q3ZXD8)
- Deinococcus radiodurans (strain ATCC 13939 / DSM 20539 / JCM 16871 / CCUG 27074 / LMG 4051 / NBRC 15346 / NCIMB 9279 / VKM B-1422 / R1): tmk (Q9RY40)
- Desulforamulus reducens (strain ATCC BAA-1160 / DSM 100696 / MI-1) (Desulfotomaculum reducens): tmk (A4J0K6)
- Desulforapulum autotrophicum (strain ATCC 43914 / DSM 3382 / VKM B-1955 / HRM2) (Desulfobacterium autotrophicum): tmk (C0QI33)
- Desulforudis audaxviator (strain MP104C): tmk (B1I165)
- Desulfosudis oleivorans (strain DSM 6200 / JCM 39069 / Hxd3) (Desulfococcus oleovorans): tmk (A8ZXL3)
- Desulfotalea psychrophila (strain LSv54 / DSM 12343): tmk (Q6AJE2)
- Desulfovibrio desulfuricans (strain ATCC 27774 / DSM 6949 / MB): tmk (B8J2G0)
- Dichelobacter nodosus (strain VCS1703A): tmk (A5EXE3)
- Dictyostelium discoideum (Social amoeba): dtymk (Q54GN2)
- Dinoroseobacter shibae (strain DSM 16493 / NCIMB 14021 / DFL 12): tmk (A8LRW0)
- Drosophila melanogaster (Fruit fly): Dtymk (A1ZB29)
- Ectopseudomonas mendocina (strain ymp) (Pseudomonas mendocina): tmk (A4XST1)
- Ectromelia virus (strain Moscow) (ECTV) (Mousepox virus): TMK (Q8JL72)
- Edwardsiella ictaluri (strain 93-146): tmk (C5B8G5)
- Ehrlichia canis (strain Jake): tmk (Q3YR44)
- Ehrlichia chaffeensis (strain ATCC CRL-10679 / Arkansas): tmk (Q2GHN3)
- Ehrlichia ruminantium (strain Gardel): tmk (Q5FG91)
- Ehrlichia ruminantium (strain Welgevonden): tmk (Q5HAD6)
- Ehrlichia sennetsu (strain ATCC VR-367 / Miyayama) (Neorickettsia sennetsu): tmk (Q2GDL6)
- Enterobacter sp. (strain 638): tmk (A4W9B2)
- Enterococcus faecalis (strain ATCC 700802 / V583): tmk (Q830L6)
- Erwinia tasmaniensis (strain DSM 17950 / CFBP 7177 / CIP 109463 / NCPPB 4357 / Et1/99): tmk (B2VDK3)
- Escherichia coli (strain 55989 / EAEC): tmk (B7LG31)
- Escherichia coli (strain ATCC 8739 / DSM 1576 / NBRC 3972 / NCIMB 8545 / WDCM 00012 / Crooks): tmk (B1IUG7)
- Escherichia coli (strain K12 / DH10B): tmk (B1XA08)
- Escherichia coli (strain K12 / MC4100 / BW2952): tmk (C4ZS38)
- Escherichia coli (strain K12): tmk (P0A720)
- Escherichia coli (strain SE11): tmk (B6I9H5)
- Escherichia coli (strain SMS-3-5 / SECEC): tmk (B1LI47)
- Escherichia coli (strain UTI89 / UPEC): tmk (Q1RD57)
- Escherichia coli O127:H6 (strain E2348/69 / EPEC): tmk (B7UPB4)
- Escherichia coli O139:H28 (strain E24377A / ETEC): tmk (A7ZKK1)
- Escherichia coli O157:H7: tmk (Q8X8H6)
- Escherichia coli O157:H7 (strain EC4115 / EHEC): tmk (B5YVW6)
- Escherichia coli O17:K52:H18 (strain UMN026 / ExPEC): tmk (B7NAX6)
- Escherichia coli O1:K1 / APEC: tmk (A1A9Z2)
- Escherichia coli O45:K1 (strain S88 / ExPEC): tmk (B7MJ85)
- Escherichia coli O6:H1 (strain CFT073 / ATCC 700928 / UPEC): tmk (Q8FIN9)
- Escherichia coli O6:K15:H31 (strain 536 / UPEC): tmk (Q0TIX6)
- Escherichia coli O7:K1 (strain IAI39 / ExPEC): tmk (B7NKI2)
- Escherichia coli O8 (strain IAI1): tmk (B7LX32)
- Escherichia coli O81 (strain ED1a): tmk (B7MTM8)
- Escherichia coli O9:H4 (strain HS): tmk (A7ZZ55)
- Escherichia fergusonii (strain ATCC 35469 / DSM 13698 / CCUG 18766 / IAM 14443 / JCM 21226 / LMG 7866 / NBRC 102419 / NCTC 12128 / CDC 0568-73): tmk (B7LT40)
- Exiguobacterium artemiae (strain DSM 17290 / CCUG 55495 / CIP 109462 / JCM 13490 / 255-15) (Exiguobacterium sibiricum): tmk (B1YGD3)
- Exiguobacterium sp. (strain ATCC BAA-1283 / AT1b): tmk (C4KZW9)
- Fervidobacterium nodosum (strain ATCC 35602 / DSM 5306 / Rt17-B1): tmk (A7HKW8)
- Finegoldia magna (strain ATCC 29328 / DSM 20472 / WAL 2508) (Peptostreptococcus magnus): tmk (B0S2F7)
- Francisella philomiragia subsp. philomiragia (strain ATCC 25017 / CCUG 19701 / FSC 153 / O#319-036): tmk (B0TWY5)
- Francisella tularensis subsp. holarctica (strain FTNF002-00 / FTA): tmk (A7NE29)
- Francisella tularensis subsp. holarctica (strain LVS): tmk (Q2A1V7)
- Francisella tularensis subsp. holarctica (strain OSU18): tmk (Q0BKK1)
- Francisella tularensis subsp. mediasiatica (strain FSC147): tmk (B2SF22)
- Francisella tularensis subsp. novicida (strain ATCC 15482 / CCUG 33449 / U112): tmk (A0Q893)
- Francisella tularensis subsp. tularensis (strain FSC 198): tmk (Q14JV8)
- Francisella tularensis subsp. tularensis (strain SCHU S4 / Schu 4): tmk (Q5NIF5)
- Francisella tularensis subsp. tularensis (strain WY96-3418): tmk (A4IW74)
- Geobacillus kaustophilus (strain HTA426): tmk (Q5L3W9)
- Geobacillus sp. (strain WCH70): tmk (C5D352)
- Geobacillus thermodenitrificans (strain NG80-2): tmk (A4IJA6)
- Geobacter sp. (strain M21): tmk (C6E2H4)
- Geobacter sulfurreducens (strain ATCC 51573 / DSM 12127 / PCA): tmk (Q74AX0)
- Geotalea daltonii (strain DSM 22248 / JCM 15807 / FRC-32) (Geobacter daltonii): tmk (B9M910)
- Geotalea uraniireducens (strain Rf4) (Geobacter uraniireducens): tmk (A5G696)
- Glaesserella parasuis serovar 5 (strain SH0165) (Haemophilus parasuis): tmk (B8F7G0)
- Gloeobacter violaceus (strain ATCC 29082 / PCC 7421): tmk (Q7NMT7)
- Gluconobacter oxydans (strain 621H) (Gluconobacter suboxydans): tmk (Q5FUU6)
- Haemophilus ducreyi (strain 35000HP / ATCC 700724): tmk (Q7VKH4)
- Haemophilus influenzae (strain ATCC 51907 / DSM 11121 / KW20 / Rd): tmk (P44719)
- Haemophilus influenzae (strain PittEE): tmk (A5UA33)
- Haemophilus influenzae (strain PittGG): tmk (A5UGW7)
- Hahella chejuensis (strain KCTC 2396): tmk (Q2SK46)
- Halalkalibacterium halodurans (strain ATCC BAA-125 / DSM 18197 / FERM 7344 / JCM 9153 / C-125) (Bacillus halodurans): tmk (Q9KGL9)
- Haloarcula marismortui (strain ATCC 43049 / DSM 3752 / JCM 8966 / VKM B-1809) (Halobacterium marismortui): tmk (Q5UXM3)
- Halobacterium salinarum (strain ATCC 29341 / DSM 671 / R1): tmk (B0R6P3)
- Halobacterium salinarum (strain ATCC 700922 / JCM 11081 / NRC-1) (Halobacterium halobium): tmk (Q9HNV4)
- Halorhodospira halophila (strain DSM 244 / SL1) (Ectothiorhodospira halophila (strain DSM 244 / SL1)): tmk (A1WSY9)
- Halorubrum lacusprofundi (strain ATCC 49239 / DSM 5036 / JCM 8891 / ACAM 34): tmk (B9LQ28)
- Halothermothrix orenii (strain H 168 / OCM 544 / DSM 9562): tmk (B8CZT1)
- Hamiltonella defensa subsp. Acyrthosiphon pisum (strain 5AT): tmk (C4K3R2)
- Helicobacter acinonychis (strain Sheeba): tmk (Q17V96)
- Helicobacter hepaticus (strain ATCC 51449 / 3B1): tmk (Q7VGF9)
- Helicobacter pylori (strain ATCC 700392 / 26695) (Campylobacter pylori): tmk (O26009)
- Helicobacter pylori (strain DSM 105292 / G27): tmk (B5Z993)
- Helicobacter pylori (strain HPAG1): tmk (Q1CRB6)
- Helicobacter pylori (strain J99 / ATCC 700824) (Campylobacter pylori J99): tmk (Q9ZJE5)
- Helicobacter pylori (strain P12): tmk (B6JNX2)
- Helicobacter pylori (strain Shi470): tmk (B2UVL9)
- Herminiimonas arsenicoxydans: tmk (A4G4Y1)
- Herpetosiphon aurantiacus (strain ATCC 23779 / DSM 785 / 114-95): tmk (A9AV71)
- Histophilus somni (strain 129Pt) (Haemophilus somnus): tmk (Q0I5J0)
- Histophilus somni (strain 2336) (Haemophilus somnus): tmk (B0URV9)
- Homo sapiens (Human): DTYMK (P23919)
- Idiomarina loihiensis (strain ATCC BAA-735 / DSM 15497 / L2-TR): tmk (Q5QZ32)
- Invertebrate iridescent virus 6 (IIV-6) (Chilo iridescent virus): IIV6-251L (Q91FS1)
- Jannaschia sp. (strain CCS1): tmk (Q28SW8)
- Janthinobacterium sp. (strain Marseille) (Minibacterium massiliensis): tmk (A6SZH9)
- Klebsiella pneumoniae subsp. pneumoniae (strain ATCC 700721 / MGH 78578): tmk (A6T7F8)
- Klebsiella variicola (strain 342) (Klebsiella pneumoniae): tmk (B5XXH2)
- Kosmotoga olearia (strain ATCC BAA-1733 / DSM 21960 / TBF 19.5.1): tmk (C5CHP2)
- Lacticaseibacillus casei (strain BL23) (Lactobacillus casei): tmk (B3W9Y8)
- Lacticaseibacillus paracasei (strain ATCC 334 / BCRC 17002 / CCUG 31169 / CIP 107868 / KCTC 3260 / NRRL B-441) (Lactobacillus paracasei): tmk (Q035W9)
- Lactiplantibacillus plantarum (strain ATCC BAA-793 / NCIMB 8826 / WCFS1) (Lactobacillus plantarum): tmk (Q88YP6)
- Lactobacillus acidophilus (strain ATCC 700396 / NCK56 / N2 / NCFM): tmk (Q5FM02)
- Lactobacillus delbrueckii subsp. bulgaricus (strain ATCC 11842 / DSM 20081 / BCRC 10696 / JCM 1002 / NBRC 13953 / NCIMB 11778 / NCTC 12712 / WDCM 00102 / Lb 14): tmk (Q1G923)
- Lactobacillus delbrueckii subsp. bulgaricus (strain ATCC BAA-365 / Lb-18): tmk (Q048W8)
- Lactobacillus helveticus (strain DPC 4571): tmk (A8YTF9)
- Lactobacillus johnsonii (strain CNCM I-12250 / La1 / NCC 533): tmk (Q74KZ7)
- Lactococcus lactis subsp. cremoris (strain MG1363): tmk (A2RIC4)
- Lactococcus lactis subsp. cremoris (strain SK11): tmk (Q031S3)
- Lactococcus lactis subsp. lactis (strain IL1403) (Streptococcus lactis): tmk (Q9CIG4)
- Latilactobacillus sakei subsp. sakei (strain 23K) (Lactobacillus sakei subsp. sakei): tmk (Q38YT6)
- Lawsonia intracellularis (strain PHE/MN1-00): tmk (Q1MQB3)
- Legionella pneumophila (strain Corby): tmk (A5IBP1)
- Legionella pneumophila (strain Lens): tmk (Q5WWU9)
- Legionella pneumophila (strain Paris): tmk (Q5X5G6)
- Legionella pneumophila subsp. pneumophila (strain Philadelphia 1 / ATCC 33152 / DSM 7513): tmk (Q5ZVP1)
- Leifsonia xyli subsp. xyli (strain CTCB07): tmk (Q6AGT5)
- Leptospira borgpetersenii serovar Hardjo-bovis (strain JB197): tmk (Q04UJ2)
- Leptospira borgpetersenii serovar Hardjo-bovis (strain L550): tmk (Q04YY2)
- Leptospira interrogans serogroup Icterohaemorrhagiae serovar Lai (strain 56601): tmk (Q8F7Y6)
- Leptospira interrogans serogroup Icterohaemorrhagiae serovar copenhageni (strain Fiocruz L1-130): tmk (Q72NL9)
- Leuconostoc citreum (strain KM20): tmk (B1MVT4)
- Leuconostoc mesenteroides subsp. mesenteroides (strain ATCC 8293 / DSM 20343 / BCRC 11652 / CCM 1803 / JCM 6124 / NCDO 523 / NBRC 100496 / NCIMB 8023 / NCTC 12954 / NRRL B-1118 / 37Y): tmk (Q03ZG6)
- Levilactobacillus brevis (strain ATCC 367 / BCRC 12310 / CIP 105137 / JCM 1170 / LMG 11437 / NCIMB 947 / NCTC 947) (Lactobacillus brevis): tmk (Q03SS3)
- Ligilactobacillus salivarius (strain UCC118) (Lactobacillus salivarius): tmk (Q1WSU7)
- Limosilactobacillus fermentum (strain NBRC 3956 / LMG 18251) (Lactobacillus fermentum): tmk (B2GAE1)
- Limosilactobacillus reuteri (strain DSM 20016) (Lactobacillus reuteri): tmk (A5VIC6)
- Limosilactobacillus reuteri subsp. reuteri (strain JCM 1112) (Lactobacillus reuteri): tmk (B2G5V3)
- Listeria innocua serovar 6a (strain ATCC BAA-680 / CLIP 11262): tmk (Q927E8)
- Listeria monocytogenes serotype 4a (strain HCC23): tmk (B8DAU8)
- Listeria monocytogenes serotype 4b (strain CLIP80459): tmk (C1KZP7)
